Reaction: hydrogencarbonate (MNXM1094693) [side 1] + prostaglandin D3 (MNXM1104732) [side 2] + glutathione (MNXM490899) [side 1] = hydrogencarbonate (MNXM1094693) [side 2] + prostaglandin D3 (MNXM1104732) [side 1] + glutathione (MNXM490899) [side 2]
Mass and charge balanced. Transport between compartments.
Compounds:
- hydrogencarbonate (MNXM1094693; chebi:17544), CHO3, charge -1, SMILES [H]OC(=O)[O-]
- prostaglandin D3 (MNXM1104732; chebi:132149), C20H29O5, charge -1, SMILES CC/C=C\C[C@H](O)/C=C/[C@H]1C(=O)C[C@H](O)[C@@H]1C/C=C\CCCC(=O)[O-]
- glutathione (MNXM490899; chebi:57925), C10H16N3O6S, charge -1, SMILES [NH3+][C@@H](CCC(=O)N[C@@H](CS)C(=O)NCC(=O)[O-])C(=O)[O-]

The same reaction in each source database:
- BiGG: Reduced glutathione [extracellular] + Bicarbonate [extracellular] + Prostaglandin-d3 [cytosol] = Reduced glutathione [cytosol] + Bicarbonate [cytosol] + Prostaglandin-d3 [extracellular]

Names: Resistance-Nodulation-Cell Division (RND)
EC numbers: 2.A.60.1.2
Source identifiers: BiGG r2327
MetaNetX MNXR106224
